RBM14: innate immunity interactions
Curated in InnateDB. Organism: Homo sapiens.

- BMI1 interacts with RBM14 (physical association). coimmunoprecipitation, epithelial cell, prostate gland, PMID 24457600; affinity chromatography technology, PMID 24457600
- Complex of 14 interactors (physical association). anti tag coimmunoprecipitation, epithelial cell, embryonic kidney cell line, PMID 22792062
- EED interacts with RBM14 (physical association). anti bait coimmunoprecipitation, epithelial cell, prostate gland, PMID 24457600; affinity chromatography technology, PMID 24457600
- EZH2 interacts with RBM14 (physical association). anti bait coimmunoprecipitation, epithelial cell, prostate gland, PMID 24457600; affinity chromatography technology, PMID 24457600
- RBM14 interacts with ELAVL1 (physical association; RBM14 rna). anti bait coimmunoprecipitation, epithelial cell, cervical cancer cell line, PMID 19322201
- RNF2 interacts with RBM14 (physical association). anti bait coimmunoprecipitation, epithelial cell, prostate gland, PMID 24457600; affinity chromatography technology, PMID 24457600
- SUZ12 interacts with RBM14 (physical association). anti bait coimmunoprecipitation, epithelial cell, prostate gland, PMID 24457600; affinity chromatography technology, PMID 24457600